Pathway figure: Metabolic profiles of regulatory T cells and their adaptations to the tumor microenvironment: implications for antitumor immunity
Paper: Metabolic profiles of regulatory T cells and their adaptations to the tumor microenvironment: implications for antitumor immunity. Yuheng Yan, et al. J Hematol Oncol. 2022;15:104. PMC9364625, F2
Candidate Homo sapiens genes, from OCR of the figure and alias matching: MTOR, CD36, ACE

Caption: Metabolic determinants for Treg proliferation. During proliferation, Tregs exhibit decreased glycolysis but increased FAO. 1 The glycolytic rate is regulated by the PI3K-AKT-mTOR axis along with its upstream and downstream molecules, including AMPK and HIF-1α. AMPK inhibits glycolysis by downregulating mTOR activity. HIF-1α is activated by mTOR and modulates Treg proliferation through different mechanisms, including binding to Foxp3 and causing its degradation, as well as promoting the curbing of PDHK1 on PDH, resulting in a glycolysis shift and OXPHOS blockade. 2 AMPK activates CPT1 and drives mitochondrial FAO. LKB1, the upstream regulator of AMPK, engages the mevalonate pathway to produce cholesterol. SC-FA promotes Foxp3 expression by mediating histone H3 Ace in the promoter region of Foxp3. 3 BCAAs, IDO, tryptophan metabolites (3-HAA, kynurenine), glutamate, and arginine support Treg proliferation. AMPK AMP-activated protein kinase, HIF-1α hypoxia-inducible factor 1 α, PDHK1 pyruvate dehydrogenase kinase 1, L/S C-FA long/short-chain fatty acid, CPT1 carnitine palmitoyltransferase-1, LKB1 liver kinase B1, Ace acetylation, BCAA branched-chain amino acids, IDO indoleamine 2,3-dioxygenase, 3-HAA 3-hydroxyanthranillic acid (The process of mitochondria respiration was adapted from Fig. in [])
